becker1 (SBML model, repository ICB-DCM/solverstudy)

Organism: Mus musculus

Compartments: cell (size 1) GO:0005623; cellsurface (size 1) GO:0009986; medium (size 1) BTO:0000316

Species
- Epo [medium]: initial 2030.19; Ensembl ENSMUSG00000029711; UniProt P07321 Epo; KEGG K05437
- EpoR [cellsurface]: initial 516; Ensembl ENSMUSG00000006235; UniProt P14753 Epor; KEGG K05079
- Epo_EpoR [cellsurface]: initial 0; UniProt P14753 Epor; UniProt P07321 Epo; KEGG K05079; KEGG K05437
- Epo_EpoRi [cell]: initial 0; UniProt P14753 Epor; UniProt P07321 Epo; KEGG K05079; KEGG K05437
- dEpoe [medium]: initial 0
- dEpoi [cell]: initial 0

Reactions
1. reaction_1 (biochemical reaction): (nothing) => EpoR [cellsurface]
   rate = kt * Bmax * cell
   GO:0032800
2. reaction_2 (degradation): EpoR [cellsurface] => (nothing)
   rate = kt * EpoR * cell
   GO:0032801
3. reaction_3 (non-covalent binding): Epo [medium] + EpoR [cellsurface] => Epo_EpoR [cellsurface]
   rate = kon * Epo * EpoR * cell
   GO:0005128, GO:0005102
4. reaction_4 (dissociation): Epo_EpoR [cellsurface] => Epo [medium] + EpoR [cellsurface]
   rate = koff * Epo_EpoR * cell
   GO:0043241
5. reaction_5 (transport): Epo_EpoR [cellsurface] => Epo_EpoRi [cell]
   rate = ke * Epo_EpoR * cell
   GO:0015031
6. reaction_6 (dissociation): Epo_EpoRi [cell] => Epo [medium] + EpoR [cellsurface]
   rate = kex * Epo_EpoRi * cell
   GO:0043241
7. reaction_7 (degradation): Epo_EpoRi [cell] => dEpoi [cell]
   rate = kdi * Epo_EpoRi * cell
   GO:0030163
8. reaction_8 (degradation): Epo_EpoRi [cell] => dEpoe [medium]
   rate = kde * Epo_EpoRi * cell
   GO:0030163

Rules and equations
- Epo_cells = Epo_EpoRi + dEpoi
- Epo_medium = Epo + dEpoe

Parameters
Bmax = 516 pM; kde = 0.0164042 per minute; kdi = 0.00317871 per minute; ke = 0.0748267 per minute; kex = 0.00993805 per minute; koff = 0.0172135 per minute; kon = 0.00010496 per minute per pM; kt = 0.0329366 per minute